sema5a (ZFIN:ZDB-GENE-030131-8969)
GO-CAM causal activity model. Organism: Danio rerio.

Annotated activities:
- sema5a acts causally upstream of or within axon extension [mutant phenotype: PMID 19059233]